EC 2.1.1.184: 23S rRNA (adenine2085-N6)-dimethyltransferase (BRENDA) (part 1 of 2)

Protein:
- Escherichia coli [Gul 2014]
- ermC' (P13956); Bacillus subtilis [Denoya 1987, Bussiere 1998, Su 1990, Denoya 1986, Kadam 1989, Zhong 1995, Schluckebier 1999]
- ermC' (P13956) (carrying naturally occurring plasmid pIM13 with ermC' gene); Bacillus subtilis, Bacillus subtilis BD1167 [Maravic 2003a, Maravic 2003b]
- ermC' (P13956) (carrying plasmid pE194-cop-1 with the ermC gene); Bacillus subtilis, Bacillus subtilis BD170 [Denoya 1989]
- ermC' (P13956) (expressed in Escherichia coli DH5alpha cells); Bacillus subtilis [Feder 2008]

Reaction and mechanism:
- 2 S-adenosyl-L-methionine + adenine2085 in 23S rRNA = 2 S-adenosyl-L-homocysteine + N6-dimethyladenine2085 in 23S rRNA (a model for the transition-state based on the atomic details of the active site is consistent with a one-step methyl-transfer); Bacillus subtilis [Schluckebier 1999]
- 2 S-adenosyl-L-methionine + adenine2085 in 23S rRNA = 2 S-adenosyl-L-homocysteine + N6-dimethyladenine2085 in 23S rRNA (a model of RNA-ErmC interaction involving multiple binding sites is proposed from the kinetic data); Bacillus subtilis [Zhong 1995]
- 2 S-adenosyl-L-methionine + adenine2085 in 23S rRNA = 2 S-adenosyl-L-homocysteine + N6-dimethyladenine2085 in 23S rRNA (ermC methylase reaction involves a sequential mechanism occurring by two consecutive random bi bi reactions); Bacillus subtilis [Denoya 1989]

Natural substrates and products:
- direct autoregulatory mechanism operating at the posttranscriptional level and independently of the ermC methylase-mediated methylation of ribosomes. A translational repression model is suggested in which the ermC methyltransferase binds to its own mRNA, at a region that resembles the methylation target site on 23S rRNA; Bacillus subtilis [Denoya 1986]
- 2 S-adenosyl-L-methionine + adenine2085 in 23S rRNA -> 2 S-adenosyl-L-homocysteine + N6-dimethyladenine2085 in 23S rRNA; Bacillus subtilis, Bacillus subtilis BD170 [Denoya 1989]
- 2 S-adenosyl-L-methionine + adenine2085 in 23S rRNA -> 2 S-adenosyl-L-homocysteine + N6-dimethyladenine2085 in 23S rRNA (ErmC is a methyltransferase that confers resistance to the macrolide-lincosamide-streptogramin B group of antibiotics by catalyzing the methylation of 23S rRNA at a specific adenine residue (A2085 in Bacillus subtilis)); Bacillus subtilis [Zhong 1995]
- 2 S-adenosyl-L-methionine + adenine2085 in 23S rRNA -> 2 S-adenosyl-L-homocysteine + N6-dimethyladenine2085 in 23S rRNA (the rRNA methyltransferase ErmC0 transfers methyl groups from S-adenosyl-L-methionine to atom N6 of an adenine base within the peptidyltransferase loop of 23 S rRNA, thus conferring antibiotic resistance against a number of macrolide antibiotics); Bacillus subtilis [Schluckebier 1999]
- S-adenosyl-L-methionine + adenine2085 in 23S rRNA -> S-adenosyl-L-homocysteine + N6-dimethyladenine2085 in 23S rRNA (adenine2085 in 23S rRNA from Bacillus subtilis equals adenine2058 in Escherichia coli 23S rRNA); Escherichia coli [Gul 2014]

Substrates and products:
- 2 S-adenosyl-L-methionine + adenine2085 in 23S rRNA -> 2 S-adenosyl-L-homocysteine + N6-dimethyladenine2085 in 23S rRNA; Bacillus subtilis, Bacillus subtilis BD1167 [Bussiere 1998, Maravic 2003a, Schluckebier 1999, Maravic 2003b]
- 2 S-adenosyl-L-methionine + adenine2085 in 23S rRNA -> 2 S-adenosyl-L-homocysteine + N6-dimethyladenine2085 in 23S rRNA (ermC methyltransferase produces both N6-mono and N6,N6-dimethylated adenine residues in Bacillus subtilis 23 S rRNA during the course of the reaction in vitro. The addition of the two methyl groups to each 23 S rRNA molecule takes place through a monomethylated intermediate and suggest that the enzyme dissociates from its RNA substrate between the two consecutive methylation reactions. The enzyme is able to utilize monomethylated RNA as substrate for the addition of a second methyl group with an efficiency approximately comparable to that obtained when unmethylated RNA is the initial substrate); Bacillus subtilis, Bacillus subtilis BD170 [Denoya 1989]
- 2 S-adenosyl-L-methionine + adenine2085 in 23S rRNA -> 2 S-adenosyl-L-homocysteine + N6-dimethyladenine2085 in 23S rRNA (since methyl groups are incorporated in protein-free 23S rRNA molecules, the structure of rRNA alone must contain sufficient information to specify the methylation site. Highest incorporation is obtained with Bacillus subtilis 23S rRNA. Escherichia coli 23S rRNA acts as a poorer substrate (35% of the methylation obtained with Bacillus subtilis 23S rRNA)); Bacillus subtilis [Denoya 1987]
- 2 S-adenosyl-L-methionine + adenine2085 in 23S rRNA -> 2 S-adenosyl-L-homocysteine + N6-dimethyladenine2085 in 23S rRNA (synthetic 32-nt RNA oligonucleotide (5-GCGACGGACGGA2085AAGACCCCUAUCCGUCGCG-3, hairpin structure) designed to mimic the adenine loop in domain V of Bacillus subtilis 23S rRNA (residues 20732090 and 26382651)); Bacillus subtilis [Feder 2008]
- 2 S-adenosyl-L-methionine + adenine2085 in 23S rRNA -> 2 S-adenosyl-L-homocysteine + N6-dimethyladenine2085 in 23S rRNA (the specificity of methylation on adenine2085 is confirmed by site-directed mutagenesis. All three mutated domain V fragments, A2085T, A2085G, and A2085C, are methylated to less than 10% of the level observed with the correct domain V RNA fragment. The G2084A change reduces the methylation of the resultant domain V fragment to ca. 12% of the level of the wild-type domain V fragment); Bacillus subtilis [Zhong 1995]
- 2 S-adenosyl-L-methionine + adenine2085 in a 262-nucleotide RNA fragment within domain V of Bacillus subtilis 23S rRNA -> 2 S-adenosyl-L-homocysteine + N6-dimethyladenine2085 in 262-nucleotide RNA fragment within domain V of Bacillus subtilis 23S rRNA (a 262-nucleotide RNA fragment within domain V of Bacillus subtilis 23S rRNA can be utilized efficiently as a substrate for methylation at adenine2085); Bacillus subtilis [Zhong 1995]
- 2 S-adenosyl-L-methionine + adenine2085 in a 623-nucleotide RNA fragment within domain V of Bacillus subtilis 23S rRNA -> 2 S-adenosyl-L-homocysteine + N6-dimethyladenine2085 in a 623-nucleotide RNA fragment within domain V of Bacillus subtilis 23S rRNA; Bacillus subtilis [Zhong 1995]
- 2 S-adenosyl-L-methionine + adenine2085 in a 623-nucleotide RNA fragment within domain V of Bacillus subtilis 23S rRNA with mutation A2086T -> 2 S-adenosyl-L-homocysteine + N6-dimethyladenine2085 in a 623-nucleotide RNA fragment within domain V of Bacillus subtilis 23S rRNA with mutation A2086T (the A2086T change is methylated to ca. 50% of the level of wild-type domain V); Bacillus subtilis [Zhong 1995]
- S-adenosyl-L-methionine + 23S rRNA -> S-adenosyl-L-homocysteine + 23S rRNA containing N6-dimethyladenine; Bacillus subtilis [Zhong 1995]
- S-adenosyl-L-methionine + 262-nucleotide RNA fragment within domain V of Bacillus subtilis 23S rRNA -> S-adenosyl-L-homocysteine + 262-nucleotide RNA fragment within domain V of Bacillus subtilis 23S rRNA containing N6-dimethyladenine; Bacillus subtilis [Zhong 1995]
- S-adenosyl-L-methionine + 623-nucleotide RNA fragment within domain V of Bacillus subtilis 23S rRNA -> S-adenosyl-L-homocysteine + 623-nucleotide RNA fragment within domain V of Bacillus subtilis 23S rRNA containing N6-dimethyladenine; Bacillus subtilis [Zhong 1995]
- S-adenosyl-L-methionine + 623-nucleotide RNA fragment within domain V of Bacillus subtilis 23S rRNA with mutation A2086T -> S-adenosyl-L-homocysteine + 623-nucleotide RNA fragment within domain V of Bacillus subtilis 23S rRNA with mutation A2086T containing N6-dimethyladenine; Bacillus subtilis [Zhong 1995]

Inhibitors (-):
- the crystal structure of ErmC methyltransferase is used as a target for structure-based virtual screening of a database composed of 58679 lead-like compounds. Among 77 compounds selected for experimental validation (63 predicted to bind to the catalytic pocket and 14 compounds predicted to bind to the putative RNA binding site), several novel inhibitors are found that decrease the minimal inhibitory concentration of a macrolide antibiotic erythromycin toward an Escherichia coli strain that constitutively expresses ErmC'. Analysis of docking models of the identified inhibitors suggests a novel strategy to develop potent and clinically useful inhibitors; Bacillus subtilis [Feder 2008]
- 2-([[(1,3-dioxo-1,3-dihydro-2H-isoindol-2-yl)methyl][3-(1H-imidazol-1-yl)propyl]amino]methyl)-1H-isoindole-1,3(2H)-dione (i.e. PD00556); Bacillus subtilis [Feder 2008]
- 4-methyl-2,6-di[(4-methylphenyl)thio]nicotinonitrile (i.e. RF00667); Bacillus subtilis [Feder 2008]
- N6-dimethyladenine2085 containing 23S rRNA (linear competitive inhibition kinetics with RNA as the variable substrate, mixed inhibition with S-adenosyl-L-methionine as the variable substrate); Bacillus subtilis [Denoya 1989]
- nicotinaldehyde-N-[3-(2-chlorobenzyl)-3H-[1,2,3]triazolo[4,5-d]pyrimidin-7-yl]hydrazone (i.e. HTS12610); Bacillus subtilis [Feder 2008]
- S-adenosyl-L-homocysteine; Bacillus subtilis [Schluckebier 1999]
- S-adenosyl-L-homocysteine (linear competitive pattern with S-adenosyl-L-methionine as the variable substrate, and a mixed inhibition kinetics with RNA); Bacillus subtilis [Denoya 1989]
- sinefungin (competitive); Bacillus subtilis [Schluckebier 1999]

Ki:
- 0.000128 mM for N6-dimethyladenine2085 containing 23S rRNA (pH 7.5, 37°C, S-adenosyl-L-methionine as the variable substrate); Bacillus subtilis [Denoya 1989]
- 0.00036 mM for N6-dimethyladenine2085 containing 23S rRNA (pH 7.5, 37°C, with RNA as the variable substrate); Bacillus subtilis [Denoya 1989]
- 0.018 mM for sinefungin (pH 7.5, 21°C); Bacillus subtilis [Schluckebier 1999]
- 0.033 mM for S-adenosyl-L-homocysteine (pH 7.5, 21°C); Bacillus subtilis [Schluckebier 1999]
- 0.069 mM for S-adenosyl-L-homocysteine (pH 7.5, 37°C, with RNA as the variable substrate); Bacillus subtilis [Denoya 1989]
- 0.086 mM for S-adenosyl-L-homocysteine (pH 7.5, 37°C, S-adenosyl-L-methionine as the variable substrate); Bacillus subtilis [Denoya 1989]

IC50:
- 0.18 mM for 4-methyl-2,6-di[(4-methylphenyl)thio]nicotinonitrile (pH 7.5, 25°C); Bacillus subtilis [Feder 2008]
- 0.25 mM for nicotinaldehyde-N-[3-(2-chlorobenzyl)-3H-[1,2,3]triazolo[4,5-d]pyrimidin-7-yl]hydrazone (pH 7.5, 25°C); Bacillus subtilis [Feder 2008]
- 0.3 mM for 2-([[(1,3-dioxo-1,3-dihydro-2H-isoindol-2-yl)methyl][3-(1H-imidazol-1-yl)propyl]amino]methyl)-1H-isoindole-1,3(2H)-dione (pH 7.5, 25°C); Bacillus subtilis [Feder 2008]

KM:
- interaction between 23s rRNA and ermC' methyltransferase. Kinetic and thermodynamic parameters of binding are determined; Bacillus subtilis [Su 1990]
- 0.0000344 mM for 623-nucleotide RNA fragment within domain V of Bacillus subtilis 23S rRNA (pH 7.5, 37°C, a 262-nucleotide RNA fragment within domain V of Bacillus subtilis 23S rRNA); Bacillus subtilis [Zhong 1995]
- 0.0000375 mM for 23S rRNA (pH 7.5, 37°C, a 262-nucleotide RNA fragment within domain V of Bacillus subtilis 23S rRNA); Bacillus subtilis [Zhong 1995]
- 0.000144 mM for 623-nucleotide RNA fragment within domain V of Bacillus subtilis 23S rRNA with mutation A2086T (pH 7.5, 37°C, a 262-nucleotide RNA fragment within domain V of Bacillus subtilis 23S rRNA); Bacillus subtilis [Zhong 1995]
- 0.0003 mM for adenine2085 in 23S rRNA (pH 7.5, 25°C, mutant enzyme E128A); Bacillus subtilis [Maravic 2003a]
- 0.000354 mM for S-adenosyl-L-methionine (pH 7.5, 37°C); Bacillus subtilis [Denoya 1989]
- 0.000375 mM for adenine2085 in 23S rRNA (pH 7.5, 37°C); Bacillus subtilis [Denoya 1987]
- 0.00043 mM for adenine2085 in 23S rRNA (pH 7.5, 25°C, mutant enzyme T108A); Bacillus subtilis [Maravic 2003b]
- 0.00057 mM for adenine2085 in 23S rRNA (pH 7.5, 25°C, mutant enzyme E202A); Bacillus subtilis [Maravic 2003b]
- 0.00062 mM for adenine2085 in 23S rRNA (pH 7.5, 25°C, mutant enzyme M196A); Bacillus subtilis [Maravic 2003b]
- 0.00069 mM for adenine2085 in 23S rRNA (pH 7.5, 25°C, wild-type enzyme); Bacillus subtilis [Maravic 2003b]
- 0.0007 mM for adenine2085 in 23S rRNA (pH 7.5, 25°C, wild-type enzyme); Bacillus subtilis [Maravic 2003a]
- 0.00079 mM for adenine2085 in 23S rRNA (pH 7.5, 25°C, mutant enzyme N192A); Bacillus subtilis [Maravic 2003b]
- 0.0008 mM for adenine2085 in 23S rRNA (pH 7.5, 25°C, mutant enzyme N101A); Bacillus subtilis [Maravic 2003a]
- 0.0008 mM for adenine2085 in 23S rRNA (pH 7.5, 25°C, mutant enzyme N11A); Bacillus subtilis [Maravic 2003a]
- 0.00089 mM for adenine2085 in 23S rRNA (pH 7.5, 25°C, mutant enzyme K204A); Bacillus subtilis [Maravic 2003b]
- 0.00089 mM for adenine2085 in 23S rRNA (pH 7.5, 25°C, mutant enzyme N200A); Bacillus subtilis [Maravic 2003b]
- 0.00091 mM for 262-nucleotide RNA fragment within domain V of Bacillus subtilis 23S rRNA (pH 7.5, 37°C, a 262-nucleotide RNA fragment within domain V of Bacillus subtilis 23S rRNA); Bacillus subtilis [Zhong 1995]
- 0.00091 mM for adenine2085 in 23S rRNA (pH 7.5, 25°C, mutant enzyme K205A); Bacillus subtilis [Maravic 2003b]
- 0.00095 mM for adenine2085 in 23S rRNA (pH 7.5, 25°C, mutant enzyme K209A); Bacillus subtilis [Maravic 2003b]
- 0.00121 mM for adenine2085 in 23S rRNA (pH 7.5, 25°C, mutant enzyme K197A/N200A/E202A/K204A/K205A); Bacillus subtilis [Maravic 2003b]
- 0.0013 mM for adenine2085 in 23S rRNA (pH 7.5, 25°C, mutant enzyme P165A); Bacillus subtilis [Maravic 2003a]
- 0.0014 mM for adenine2085 in 23S rRNA (pH 7.5, 25°C, mutant enzyme F163A); Bacillus subtilis [Maravic 2003a]
- 0.0014 mM for adenine2085 in 23S rRNA (pH 7.5, 25°C, mutant enzyme K168A); Bacillus subtilis [Maravic 2003a]
- 0.00141 mM for adenine2085 in 23S rRNA (pH 7.5, 25°C, mutant enzyme R140A); Bacillus subtilis [Maravic 2003b]
- 0.00159 mM for adenine2085 in 23S rRNA (pH 7.5, 25°C, mutant enzyme K197A); Bacillus subtilis [Maravic 2003b]
- 0.0017 mM for adenine2085 in 23S rRNA (pH 7.5, 25°C, mutant enzyme R112A); Bacillus subtilis [Maravic 2003b]
- 0.00186 mM for adenine2085 in 23S rRNA (pH 7.5, 25°C, mutant enzyme K133A); Bacillus subtilis [Maravic 2003b]
- 0.002 mM for S-adenosyl-L-methionine (pH 7.5, 25°C, mutant enzyme F163A); Bacillus subtilis [Maravic 2003a]
- 0.002 mM for S-adenosyl-L-methionine (pH 7.5, 25°C, mutant enzyme N192A); Bacillus subtilis [Maravic 2003b]
- 0.0025 mM for adenine2085 in 23S rRNA (pH 7.5, 25°C, mutant enzyme R134A); Bacillus subtilis [Maravic 2003b]
- 0.0028 mM for S-adenosyl-L-methionine (pH 7.5, 25°C, wild-type enzyme); Bacillus subtilis [Maravic 2003a, Maravic 2003b]
- 0.003 mM for S-adenosyl-L-methionine (pH 7.5, 21°C); Bacillus subtilis [Schluckebier 1999]
- 0.003 mM for S-adenosyl-L-methionine (pH 7.5, 25°C, mutant enzyme K197A); Bacillus subtilis [Maravic 2003b]
- 0.003 mM for S-adenosyl-L-methionine (pH 7.5, 25°C, mutant enzyme M196A); Bacillus subtilis [Maravic 2003b]
- 0.0031 mM for S-adenosyl-L-methionine (pH 7.5, 25°C, mutant enzyme K166A); Bacillus subtilis [Maravic 2003a]
- 0.00364 mM for adenine2085 in 23S rRNA (pH 7.5, 25°C, mutant enzyme R112D); Bacillus subtilis [Maravic 2003b]
- 0.0038 mM for S-adenosyl-L-methionine (pH 7.5, 25°C, mutant enzyme K204A); Bacillus subtilis [Maravic 2003b]
- 0.004 mM for S-adenosyl-L-methionine (pH 7.5, 25°C, mutant enzyme K168A); Bacillus subtilis [Maravic 2003a]
- 0.004 mM for S-adenosyl-L-methionine (pH 7.5, 25°C, mutant enzyme N11A); Bacillus subtilis [Maravic 2003a]
- 0.0041 mM for adenine2085 in 23S rRNA (pH 7.5, 25°C, mutant enzyme K166A); Bacillus subtilis [Maravic 2003a]
- 0.0044 mM for S-adenosyl-L-methionine (pH 7.5, 25°C, mutant enzyme K205A); Bacillus subtilis [Maravic 2003b]
- 0.0045 mM for S-adenosyl-L-methionine (pH 7.5, 25°C, mutant enzyme E128A); Bacillus subtilis [Maravic 2003a]
- 0.0046 mM for S-adenosyl-L-methionine (pH 7.5, 25°C, mutant enzyme K209A); Bacillus subtilis [Maravic 2003b]
- 0.0058 mM for S-adenosyl-L-methionine (pH 7.5, 25°C, mutant enzyme R112A); Bacillus subtilis [Maravic 2003b]
- 0.006 mM for S-adenosyl-L-methionine (pH 7.5, 25°C, mutant enzyme K133A); Bacillus subtilis [Maravic 2003b]
- 0.0066 mM for S-adenosyl-L-methionine (pH 7.5, 25°C, mutant enzyme K197A/N200A/E202A/K204A/K205A); Bacillus subtilis [Maravic 2003b]
- 0.007 mM for S-adenosyl-L-methionine (pH 7.5, 25°C, mutant enzyme N200A); Bacillus subtilis [Maravic 2003b]
- 0.0098 mM for S-adenosyl-L-methionine (pH 7.5, 25°C, mutant enzyme E202A); Bacillus subtilis [Maravic 2003b]
- 0.011 mM for S-adenosyl-L-methionine (pH 7.5, 25°C, mutant enzyme R112D); Bacillus subtilis [Maravic 2003b]
- 0.012 mM for adenine2085 in 23S rRNA (pH 7.5, 37°C); Bacillus subtilis [Denoya 1989]
- 0.012 mM for S-adenosyl-L-methionine (pH 7.5, 37°C); Bacillus subtilis [Denoya 1987]
- 0.0139 mM for S-adenosyl-L-methionine (pH 7.5, 25°C, mutant enzyme N101A); Bacillus subtilis [Maravic 2003a]
- 0.0185 mM for S-adenosyl-L-methionine (pH 7.5, 25°C, mutant enzyme P165A); Bacillus subtilis [Maravic 2003a]
- 0.021 mM for S-adenosyl-L-methionine (pH 7.5, 25°C, mutant enzyme R134A); Bacillus subtilis [Maravic 2003b]
- 0.022 mM for S-adenosyl-L-methionine (pH 7.5, 25°C, mutant enzyme R140A); Bacillus subtilis [Maravic 2003b]
- 0.0257 mM for S-adenosyl-L-methionine (pH 7.5, 25°C, mutant enzyme T108A); Bacillus subtilis [Maravic 2003b]

kcat:
- interaction between 23s rRNA and ermC' methyltransferase. Kinetic and thermodynamic parameters of binding are determined; Bacillus subtilis [Su 1990]
- 0.00011 s-1 for adenine2085 in 23S rRNA (pH 7.5, 25°C, mutant enzyme T108A); Bacillus subtilis [Maravic 2003b]
- 0.00021 s-1 for adenine2085 in 23S rRNA (pH 7.5, 25°C, mutant enzyme R134A); Bacillus subtilis [Maravic 2003b]
- 0.00034 s-1 for adenine2085 in 23S rRNA (pH 7.5, 25°C, mutant enzyme R140A); Bacillus subtilis [Maravic 2003b]
- 0.00049 s-1 for adenine2085 in 23S rRNA (pH 7.5, 25°C, mutant enzyme R112D); Bacillus subtilis [Maravic 2003b]
- 0.00113 s-1 for adenine2085 in 23S rRNA (pH 7.5, 25°C, mutant enzyme R112A); Bacillus subtilis [Maravic 2003b]
- 0.00193 s-1 for adenine2085 in 23S rRNA (pH 7.5, 25°C, mutant enzyme K197A/N200A/E202A/K204A/K205A); Bacillus subtilis [Maravic 2003b]
- 0.00211 s-1 for adenine2085 in 23S rRNA (pH 7.5, 25°C, mutant enzyme E202A); Bacillus subtilis [Maravic 2003b]
- 0.00222 s-1 for adenine2085 in 23S rRNA (pH 7.5, 25°C, mutant enzyme K133A); Bacillus subtilis [Maravic 2003b]
- 0.00318 s-1 for adenine2085 in 23S rRNA (pH 7.5, 25°C, mutant enzyme M196A); Bacillus subtilis [Maravic 2003b]
- 0.00439 s-1 for adenine2085 in 23S rRNA (pH 7.5, 25°C, mutant enzyme N200A); Bacillus subtilis [Maravic 2003b]
- 0.00544 s-1 for adenine2085 in 23S rRNA (pH 7.5, 25°C, mutant enzyme N192A); Bacillus subtilis [Maravic 2003b]
- 0.00637 s-1 for adenine2085 in 23S rRNA (pH 7.5, 25°C, mutant enzyme K209A); Bacillus subtilis [Maravic 2003b]
- 0.00637 s-1 for adenine2085 in 23S rRNA (pH 7.5, 25°C, wild-type enzyme); Bacillus subtilis [Maravic 2003b]
- 0.00729 s-1 for adenine2085 in 23S rRNA (pH 7.5, 25°C, mutant enzyme K204A); Bacillus subtilis [Maravic 2003b]
- 0.00731 s-1 for adenine2085 in 23S rRNA (pH 7.5, 25°C, mutant enzyme K197A); Bacillus subtilis [Maravic 2003b]
- 0.00766 s-1 for adenine2085 in 23S rRNA (pH 7.5, 25°C, mutant enzyme K205A); Bacillus subtilis [Maravic 2003b]
- 0.0121 s-1 for S-adenosyl-L-methionine (pH 7.5, 25°C, mutant enzyme R112D); Bacillus subtilis [Maravic 2003b]
- 0.0149 s-1 for S-adenosyl-L-methionine (pH 7.5, 25°C, mutant enzyme R140A); Bacillus subtilis [Maravic 2003b]
- 0.0157 s-1 for S-adenosyl-L-methionine (pH 7.5, 25°C, mutant enzyme R134A); Bacillus subtilis [Maravic 2003b]
- 0.016 s-1 for S-adenosyl-L-methionine (pH 7.5, 25°C, mutant enzyme P165A); Bacillus subtilis [Maravic 2003a]
- 0.0161 s-1 for S-adenosyl-L-methionine (pH 7.5, 25°C, mutant enzyme R112A); Bacillus subtilis [Maravic 2003b]
- 0.0229 s-1 for S-adenosyl-L-methionine (pH 7.5, 25°C, mutant enzyme T108A); Bacillus subtilis [Maravic 2003b]
- 0.029 s-1 for S-adenosyl-L-methionine (pH 7.5, 25°C, mutant enzyme N11A); Bacillus subtilis [Maravic 2003a]
- 0.0314 s-1 for S-adenosyl-L-methionine (pH 7.5, 25°C, mutant enzyme K197A/N200A/E202A/K204A/K205A); Bacillus subtilis [Maravic 2003b]
- 0.0318 s-1 for S-adenosyl-L-methionine (pH 7.5, 25°C, mutant enzyme M196A); Bacillus subtilis [Maravic 2003b]
- 0.032 s-1 for S-adenosyl-L-methionine (pH 7.5, 25°C, mutant enzyme F163A); Bacillus subtilis [Maravic 2003a]
- 0.033 s-1 for S-adenosyl-L-methionine (pH 7.5, 25°C, mutant enzyme N101A); Bacillus subtilis [Maravic 2003a]
- 0.0341 s-1 for S-adenosyl-L-methionine (pH 7.5, 25°C, mutant enzyme N192A); Bacillus subtilis [Maravic 2003b]
- 0.038 s-1 for S-adenosyl-L-methionine (pH 7.5, 25°C, mutant enzyme K133A); Bacillus subtilis [Maravic 2003b]
- 0.04 s-1 for adenine2085 in 23S rRNA (pH 7.5, 25°C, mutant enzyme P165A); Bacillus subtilis [Maravic 2003a]
- 0.048 s-1 for S-adenosyl-L-methionine (pH 7.5, 25°C, mutant enzyme E128A); Bacillus subtilis [Maravic 2003a]
- 0.0522 s-1 for S-adenosyl-L-methionine (pH 7.5, 25°C, mutant enzyme K197A); Bacillus subtilis [Maravic 2003b]
- 0.054 s-1 for S-adenosyl-L-methionine (pH 7.5, 25°C, mutant enzyme K166A); Bacillus subtilis [Maravic 2003a]
- 0.054 s-1 for S-adenosyl-L-methionine (pH 7.5, 25°C, mutant enzyme K168A); Bacillus subtilis [Maravic 2003a]
- 0.0648 s-1 for S-adenosyl-L-methionine (pH 7.5, 25°C, mutant enzyme K204A); Bacillus subtilis [Maravic 2003b]
- 0.0649 s-1 for S-adenosyl-L-methionine (pH 7.5, 25°C, mutant enzyme K205A); Bacillus subtilis [Maravic 2003b]
- 0.0655 s-1 for S-adenosyl-L-methionine (pH 7.5, 25°C, wild-type enzyme); Bacillus subtilis [Maravic 2003b]
- 0.066 s-1 for S-adenosyl-L-methionine (pH 7.5, 25°C, wild-type enzyme); Bacillus subtilis [Maravic 2003a]
- 0.0688 s-1 for S-adenosyl-L-methionine (pH 7.5, 25°C, mutant enzyme N200A); Bacillus subtilis [Maravic 2003b]
- 0.07 s-1 for adenine2085 in 23S rRNA (pH 7.5, 25°C, mutant enzyme N101A); Bacillus subtilis [Maravic 2003a]
- 0.0735 s-1 for S-adenosyl-L-methionine (pH 7.5, 25°C, mutant enzyme E202A); Bacillus subtilis [Maravic 2003b]
- 0.0775 s-1 for S-adenosyl-L-methionine (pH 7.5, 25°C, mutant enzyme K209A); Bacillus subtilis [Maravic 2003b]
- 0.19 s-1 for adenine2085 in 23S rRNA (pH 7.5, 25°C, mutant enzyme E128A); Bacillus subtilis [Maravic 2003a]
- 0.23 s-1 for adenine2085 in 23S rRNA (pH 7.5, 25°C, mutant enzyme N11A); Bacillus subtilis [Maravic 2003a]
- 0.37 s-1 for adenine2085 in 23S rRNA (pH 7.5, 25°C, mutant enzyme F163A); Bacillus subtilis [Maravic 2003a]
- 0.64 s-1 for adenine2085 in 23S rRNA (pH 7.5, 25°C, wild-type enzyme); Bacillus subtilis [Maravic 2003a]
- 0.87 s-1 for adenine2085 in 23S rRNA (pH 7.5, 25°C, mutant enzyme K168A); Bacillus subtilis [Maravic 2003a]
- 2.2 s-1 for adenine2085 in 23S rRNA (pH 7.5, 25°C, mutant enzyme K166A); Bacillus subtilis [Maravic 2003a]

kcat/KM:
- 0.066 mM-1 s-1 for adenine2085 in 23S rRNA (pH 7.5, 25°C, mutant enzyme R112A); Bacillus subtilis [Maravic 2003b]
- 0.084 mM-1 s-1 for adenine2085 in 23S rRNA (pH 7.5, 25°C, mutant enzyme R134A); Bacillus subtilis [Maravic 2003b]
- 0.135 mM-1 s-1 for adenine2085 in 23S rRNA (pH 7.5, 25°C, mutant enzyme R112D); Bacillus subtilis [Maravic 2003b]
- 0.241 mM-1 s-1 for adenine2085 in 23S rRNA (pH 7.5, 25°C, mutant enzyme R140A); Bacillus subtilis [Maravic 2003b]
- 0.258 mM-1 s-1 for adenine2085 in 23S rRNA (pH 7.5, 25°C, mutant enzyme T108A); Bacillus subtilis [Maravic 2003b]
- 0.67 mM-1 s-1 for S-adenosyl-L-methionine (pH 7.5, 25°C, mutant enzyme R140A); Bacillus subtilis [Maravic 2003b]
- 0.74 mM-1 s-1 for S-adenosyl-L-methionine (pH 7.5, 25°C, mutant enzyme R134A); Bacillus subtilis [Maravic 2003b]
- 0.86 mM-1 s-1 for S-adenosyl-L-methionine (pH 7.5, 25°C, mutant enzyme P165A); Bacillus subtilis [Maravic 2003a]
- 0.89 mM-1 s-1 for S-adenosyl-L-methionine (pH 7.5, 25°C, mutant enzyme T108A); Bacillus subtilis [Maravic 2003b]
- 1.12 mM-1 s-1 for S-adenosyl-L-methionine (pH 7.5, 25°C, mutant enzyme R112D); Bacillus subtilis [Maravic 2003b]
- 1.193 mM-1 s-1 for adenine2085 in 23S rRNA (pH 7.5, 25°C, mutant enzyme K133A); Bacillus subtilis [Maravic 2003b]
- 1.47 mM-1 s-1 for S-adenosyl-L-methionine (pH 7.5, 25°C, mutant enzyme K205A); Bacillus subtilis [Maravic 2003b]
- 1.6 mM-1 s-1 for adenine2085 in 23S rRNA (pH 7.5, 25°C, mutant enzyme K197A/N200A/E202A/K204A/K205A); Bacillus subtilis [Maravic 2003b]
- 10.7 mM-1 s-1 for S-adenosyl-L-methionine (pH 7.5, 25°C, mutant enzyme E128A); Bacillus subtilis [Maravic 2003a]
- 13.5 mM-1 s-1 for S-adenosyl-L-methionine (pH 7.5, 25°C, mutant enzyme K168A); Bacillus subtilis [Maravic 2003a]
- 15.63 mM-1 s-1 for S-adenosyl-L-methionine (pH 7.5, 25°C, mutant enzyme K197A); Bacillus subtilis [Maravic 2003b]
- 16 mM-1 s-1 for S-adenosyl-L-methionine (pH 7.5, 25°C, mutant enzyme F163A); Bacillus subtilis [Maravic 2003a]
- 16.77 mM-1 s-1 for S-adenosyl-L-methionine (pH 7.5, 25°C, mutant enzyme K209A); Bacillus subtilis [Maravic 2003b]
- 16.92 mM-1 s-1 for S-adenosyl-L-methionine (pH 7.5, 25°C, mutant enzyme K204A); Bacillus subtilis [Maravic 2003b]
- 17.05 mM-1 s-1 for S-adenosyl-L-methionine (pH 7.5, 25°C, mutant enzyme N192A); Bacillus subtilis [Maravic 2003b]
- 17.4 mM-1 s-1 for S-adenosyl-L-methionine (pH 7.5, 25°C, mutant enzyme K166A); Bacillus subtilis [Maravic 2003a]
- 2.4 mM-1 s-1 for S-adenosyl-L-methionine (pH 7.5, 25°C, mutant enzyme N101A); Bacillus subtilis [Maravic 2003a]
- 2.78 mM-1 s-1 for S-adenosyl-L-methionine (pH 7.5, 25°C, mutant enzyme R112A); Bacillus subtilis [Maravic 2003b]
- 23.23 mM-1 s-1 for S-adenosyl-L-methionine (pH 7.5, 25°C, wild-type enzyme); Bacillus subtilis [Maravic 2003b]
- 23.6 mM-1 s-1 for S-adenosyl-L-methionine (pH 7.5, 25°C, wild-type enzyme); Bacillus subtilis [Maravic 2003a]
- 264 mM-1 s-1 for adenine2085 in 23S rRNA (pH 7.5, 25°C, mutant enzyme F163A); Bacillus subtilis [Maravic 2003a]
- 287.5 mM-1 s-1 for adenine2085 in 23S rRNA (pH 7.5, 25°C, mutant enzyme N11A); Bacillus subtilis [Maravic 2003a]
- 3.7 mM-1 s-1 for adenine2085 in 23S rRNA (pH 7.5, 25°C, mutant enzyme E202A); Bacillus subtilis [Maravic 2003b]
- 30.7 mM-1 s-1 for adenine2085 in 23S rRNA (pH 7.5, 25°C, mutant enzyme P165A); Bacillus subtilis [Maravic 2003a]
- 4.6 mM-1 s-1 for adenine2085 in 23S rRNA (pH 7.5, 25°C, mutant enzyme K197A); Bacillus subtilis [Maravic 2003b]
- 4.79 mM-1 s-1 for S-adenosyl-L-methionine (pH 7.5, 25°C, mutant enzyme K197A/N200A/E202A/K204A/K205A); Bacillus subtilis [Maravic 2003b]
- 4.9 mM-1 s-1 for adenine2085 in 23S rRNA (pH 7.5, 25°C, mutant enzyme N200A); Bacillus subtilis [Maravic 2003b]
- 5.13 mM-1 s-1 for adenine2085 in 23S rRNA (pH 7.5, 25°C, mutant enzyme M196A); Bacillus subtilis [Maravic 2003b]
- 536 mM-1 s-1 for adenine2085 in 23S rRNA (pH 7.5, 25°C, mutant enzyme K166A); Bacillus subtilis [Maravic 2003a]
- 6.33 mM-1 s-1 for S-adenosyl-L-methionine (pH 7.5, 25°C, mutant enzyme K133A); Bacillus subtilis [Maravic 2003b]
- 6.71 mM-1 s-1 for adenine2085 in 23S rRNA (pH 7.5, 25°C, mutant enzyme K209A); Bacillus subtilis [Maravic 2003b]
- 6.89 mM-1 s-1 for adenine2085 in 23S rRNA (pH 7.5, 25°C, mutant enzyme N192A); Bacillus subtilis [Maravic 2003b]
- 621 mM-1 s-1 for adenine2085 in 23S rRNA (pH 7.5, 25°C, mutant enzyme K168A); Bacillus subtilis [Maravic 2003a]
- 633 mM-1 s-1 for adenine2085 in 23S rRNA (pH 7.5, 25°C, mutant enzyme E128A); Bacillus subtilis [Maravic 2003a]
- 7.3 mM-1 s-1 for S-adenosyl-L-methionine (pH 7.5, 25°C, mutant enzyme N11A); Bacillus subtilis [Maravic 2003a]
- 7.53 mM-1 s-1 for S-adenosyl-L-methionine (pH 7.5, 25°C, mutant enzyme E202A); Bacillus subtilis [Maravic 2003b]
- 8.19 mM-1 s-1 for adenine2085 in 23S rRNA (pH 7.5, 25°C, mutant enzyme K204A); Bacillus subtilis [Maravic 2003b]
- 8.42 mM-1 s-1 for adenine2085 in 23S rRNA (pH 7.5, 25°C, mutant enzyme K205A); Bacillus subtilis [Maravic 2003b]
- 87.5 mM-1 s-1 for adenine2085 in 23S rRNA (pH 7.5, 25°C, mutant enzyme N101A); Bacillus subtilis [Maravic 2003a]
- 9.23 mM-1 s-1 for adenine2085 in 23S rRNA (pH 7.5, 25°C, wild-type enzyme); Bacillus subtilis [Maravic 2003b]
- 9.64 mM-1 s-1 for S-adenosyl-L-methionine (pH 7.5, 25°C, mutant enzyme M196A); Bacillus subtilis [Maravic 2003b]
- 9.7 mM-1 s-1 for S-adenosyl-L-methionine (pH 7.5, 25°C, mutant enzyme N200A); Bacillus subtilis [Maravic 2003b]
- 914 mM-1 s-1 for adenine2085 in 23S rRNA (pH 7.5, 25°C, wild-type enzyme); Bacillus subtilis [Maravic 2003a]

References:
[Denoya 1987] Denoya, C.; Dubnau, D. Site and substrate specificity of the ermC 23S rRNA methyltransferase (1987), J. Bacteriol., 169, 3857-3860.
[Denoya 1989] Denoya, C.; Dubnau, D. Mono- and dimethylating activities and kinetic studies of the ermC 23 S rRNA methyltransferase (1989), J. Biol. Chem., 264, 2615-2624.
[Bussiere 1998] Bussiere, D.E.; Muchmore, S.W.; Dealwis, C.G.; Schluckebier, G.; Nienaber, V.L.; Edalji, R.P.; Walter, K.A.; Ladror, U.S.; Holzman, T.F.; Abad-Zapatero, C. Crystal structure of ErmC', an rRNA methyltransferase which mediates antibiotic resistance in bacteria (1998), Biochemistry, 37, 7103-7112.
[Maravic 2003a] Maravic, G.; Feder, M.; Pongor, S.; Flogel, M.; Bujnicki, J.M. Mutational analysis defines the roles of conserved amino acid residues in the predicted catalytic pocket of the rRNA:m6A methyltransferase ErmC' (2003), J. Mol. Biol., 332, 99-109.
[Su 1990] Su, S.L. Dubnau, D.: Binding of Bacillus subtilis ermC' methyltransferase to 23S rRNA (1990), Biochemistry, 29, 6033-6042.
[Feder 2008] Feder, M.; Purta, E.; Koscinski, L.; Ebrilo, S.; Vlahovicek, G.; Bujnicki, J. Virtual screening and experimental verification to identify potential inhibitors of the ErmC methyltransferase responsible for bacterial resistance against macrolide antibiotics (2008), ChemMedChem, 3, 316-322.
[Denoya 1986] Denoya, C.D.; Bechhofer, D.H.; Dubnau, D. Translational autoregulation of ermC 23S rRNA methyltransferase expression in Bacillus subtilis (1986), J. Bacteriol., 168, 1133-1141.
[Kadam 1989] Kadam, S.K. Induction of ermC methylase in the absence of macrolide antibiotics and by pseudomonic acid A (1989), J. Bacteriol., 171, 4518-4520.
[Zhong 1995] Zhong, P.; Pratt, S.D.; Edalji, R.P.; Walter, K.A.; Holzman, T.F.; Shivakumar, A.G.; Katz, L. Substrate requirements for ErmC' methyltransferase activity (1995), J. Bacteriol., 177, 4327-4332.
[Schluckebier 1999] Schluckebier, G.; Zhong, P.; Stewart, K.D. Kavanaugh, T.J.; Abad-Zapatero, C.: The 2.2 A structure of the rRNA methyltransferase ErmC' and its complexes with cofactor and cofactor analogs: implications for the reaction mechanism (1999), J. Mol. Biol., 289, 277-291.
[Maravic 2003b] Maravic, G.; Bujnicki, J.M.; Feder, M.; Pongor, S.; Flögel, M. Alanine-scanning mutagenesis of the predicted rRNA-binding domain of ErmC' redefines the substrate-binding site and suggests a model for protein-RNA interactions (2003), Nucleic Acids Res., 31, 4941-4949.
[Gul 2014] Gul, N.; Linares, D.M.; Ho, F.Y.; Poolman, B. Evolved Escherichia coli strains for amplified, functional expression of membrane proteins (2014), J. Mol. Biol., 426, 136-149.